Reaction: UDPglucuronate + 2-Methoxyestrone <-> UDP + 2-Methoxyestrone 3-glucuronide (SABIO-RK)
Pathways: Steroid hormone biosynthesis
KEGG Reaction: R04353